# AT2G21480
Organism: Arabidopsis thaliana

Ligands in cell-cell communication lists:
ANX1 (Receptor-like protein kinase ANXUR1): listed by PlantPhoneDB; from orthologs
ANX2 (Receptor-like protein kinase ANXUR2): listed by PlantPhoneDB; from orthologs
AT1G23410: listed by PlantPhoneDB; from orthologs
AT1G24140: listed by PlantPhoneDB; from orthologs
AT1G59970: listed by PlantPhoneDB; from orthologs
AT2G23200: listed by PlantPhoneDB; from orthologs
AT2G36170: listed by PlantPhoneDB; from orthologs
AT2G39360: listed by PlantPhoneDB; from orthologs
AT4G39110: listed by PlantPhoneDB; from orthologs
AT5G24010: listed by PlantPhoneDB; from orthologs
AT5G38990: listed by PlantPhoneDB; from orthologs
AT5G39000: listed by PlantPhoneDB; from orthologs
AT5G39020: listed by PlantPhoneDB; from orthologs
AT5G39030: listed by PlantPhoneDB; from orthologs
AT5G61350: listed by PlantPhoneDB; from orthologs
ATMPK13: listed by PlantPhoneDB; from orthologs
FER (Receptor-like protein kinase FERONIA): listed by PlantPhoneDB; from orthologs
HERK1 (Receptor-like protein kinase HERK 1): listed by PlantPhoneDB; from orthologs
HERK2: listed by PlantPhoneDB; from orthologs
HSP81-2: listed by PlantPhoneDB; from orthologs
HSP81-3: listed by PlantPhoneDB; from orthologs
HSP90.1: listed by PlantPhoneDB; from orthologs
Hsp81.4: listed by PlantPhoneDB; from orthologs
MMP: listed by PlantPhoneDB; from orthologs
MPK1 (Mitogen-activated protein kinase 1): listed by PlantPhoneDB; from orthologs
MPK10 (Mitogen-activated protein kinase 10): listed by PlantPhoneDB; from orthologs
MPK11 (Mitogen-activated protein kinase 11): listed by PlantPhoneDB; from orthologs
MPK12 (Mitogen-activated protein kinase 12): listed by PlantPhoneDB; from orthologs
MPK14 (Mitogen-activated protein kinase 14): listed by PlantPhoneDB; from orthologs
MPK2 (Mitogen-activated protein kinase 2): listed by PlantPhoneDB; from orthologs
MPK3 (Mitogen-activated protein kinase 3): listed by PlantPhoneDB; from orthologs
MPK4 (Mitogen-activated protein kinase 4): listed by PlantPhoneDB; from orthologs
MPK5 (Mitogen-activated protein kinase 5): listed by PlantPhoneDB; from orthologs
MPK6 (Mitogen-activated protein kinase 6): listed by PlantPhoneDB; from orthologs
MPK7 (Mitogen-activated protein kinase 7): listed by PlantPhoneDB; from orthologs
RALFL19 (Protein RALF-like 19): listed by PlantPhoneDB; from literature
RALFL34 (Protein RALF-like 34): listed by PlantPhoneDB; from literature
RALFL4 (Protein RALF-like 4): listed by PlantPhoneDB; from literature
THE1 (Receptor-like protein kinase THESEUS 1): listed by PlantPhoneDB; from orthologs
UBQ1: listed by PlantPhoneDB; from orthologs
UBQ10 (Polyubiquitin 10): listed by PlantPhoneDB; from orthologs
UBQ11 (Polyubiquitin 11): listed by PlantPhoneDB; from orthologs
UBQ14 (Polyubiquitin 14): listed by PlantPhoneDB; from orthologs
UBQ3 (Polyubiquitin 3): listed by PlantPhoneDB; from orthologs
UBQ5: listed by PlantPhoneDB; from orthologs
UBQ6: listed by PlantPhoneDB; from orthologs
UBQ9 (Polyubiquitin 9): listed by PlantPhoneDB; from orthologs